Protein lipoylation via endogenous pathway in Tropheryma whipplei (strain TW08/27) (Whipple's bacillus)

Class: Protein modification

Sub-pathway: protein N(6)-(lipoyl)lysine from octanoyl-[acyl-carrier-protein]
Step 1 of 2: Octanoyltransferase, gene lipB (TW302), UniProt Q83I07, EC 2.3.1.181
  octanoyl-[ACP] + L-lysyl-[protein] = N(6)-octanoyl-L-lysyl-[protein] + holo-[ACP] + H(+) [RHEA:17665]
  Location: Cytoplasm
  Evidence for the pathway: by sequence model
Step 2 of 2: Lipoyl synthase, gene lipA (TW301), UniProt Q83NN8, EC 2.8.1.8
  [[Fe-S] cluster scaffold protein carrying a second [4Fe-4S](2+) cluster] + N(6)-octanoyl-L-lysyl-[protein] + 2 oxidized [2Fe-2S]-[ferredoxin] + 2 S-adenosyl-L-methionine + 4 H(+) = [[Fe-S] cluster scaffold protein] + N(6)-[(R)-dihydrolipoyl]-L-lysyl-[protein] + 4 Fe(3+) + 2 hydrogen sulfide + 2 5'-deoxyadenosine + 2 L-methionine + 2 reduced [2Fe-2S]-[ferredoxin] [RHEA:16585]
  Cofactors: [4Fe-4S] cluster
  Location: Cytoplasm
  Function: Catalyzes the radical-mediated insertion of two sulfur atoms into the C-6 and C-8 positions of the octanoyl moiety bound to the lipoyl domains of lipoate-dependent enzymes, thereby converting the octanoylated domains into lipoylated derivatives.
  Evidence for the pathway: by sequence model
